A KEGG reference pathway (all organisms)

## Interactions and regulation (gene names of Sus scrofa (pig))
  SUMF1 activates 100521576, GALNS, GNS, IDS and 100737146.

## Orthologs on the map
  1-phosphatidylinositol-3-phosphate 5-kinase (PIKFYVE, FAB1, K00921) [EC 2.7.1.150]: human PIKFYVE; budding yeast FAB1
  lysosomal acid lipase/cholesteryl ester hydrolase (LIPA, K01052) [EC 3.1.1.13]: human LIPA; budding yeast TGL1
  palmitoyl-protein thioesterase (PPT, K01074) [EC 3.1.2.22]: human PPT1, PPT2
  N-acetylglucosamine-1-phosphodiester alpha-N-acetylglucosaminidase (NAGPA, K01125) [EC 3.1.4.45]: human NAGPA
  N-acetylgalactosamine-6-sulfatase (GALNS, K01132) [EC 3.1.6.4]: human GALNS
  arylsulfatase A (ARSA, K01134) [EC 3.1.6.8]: human ARSA
  arylsulfatase B (ARSB, K01135) [EC 3.1.6.12]: human ARSB
  iduronate 2-sulfatase (IDS, K01136) [EC 3.1.6.13]: human IDS
  N-acetylglucosamine-6-sulfatase (GNS, K01137) [EC 3.1.6.14]: human GNS
  deoxyribonuclease II (DNASE2, K01158) [EC 3.1.22.1]: human DNASE2, DNASE2B
  sialidase-1 (NEU1, K01186) [EC 3.2.1.18]: human NEU1
  alpha-galactosidase (GLA, K01189) [EC 3.2.1.22]: human GLA
  beta-mannosidase (MANBA, manB, K01192) [EC 3.2.1.25]: human MANBA
  beta-glucuronidase (uidA, GUSB, K01195) [EC 3.2.1.31]: human GUSB; E. coli uidA
  hyaluronoglucosaminidase (hya, K01197) [EC 3.2.1.35]: human HYAL4, HYAL1, SPAM1, HYAL3, HYAL2
  glucosylceramidase (GBA, srfJ, K01201) [EC 3.2.1.45]: human GBA1
  galactosylceramidase (GALC, K01202) [EC 3.2.1.46]: human GALC
  alpha-N-acetylgalactosaminidase (NAGA, K01204) [EC 3.2.1.49]: human NAGA
  alpha-N-acetylglucosaminidase (NAGLU, K01205) [EC 3.2.1.50]: human NAGLU
  alpha-L-fucosidase (FUCA, K01206) [EC 3.2.1.51]: human FUCA1, FUCA2
  L-iduronidase (IDUA, K01217) [EC 3.2.1.76]: human IDUA
  cathepsin C (CTSC, K01275) [EC 3.4.14.1]: human CTSC
  tripeptidyl-peptidase I (TPP1, CLN2, K01279) [EC 3.4.14.9]: human TPP1
  cathepsin G (CTSG, K01319) [EC 3.4.21.20]: human CTSG
  cathepsin B (CTSB, K01363) [EC 3.4.22.1]: human CTSB
  cathepsin L (CTSL, K01365) [EC 3.4.22.15]: human CTSL
  cathepsin H (CTSH, K01366) [EC 3.4.22.16]: human CTSH
  cathepsin S (CTSS, K01368) [EC 3.4.22.27]: human CTSS
  legumain (LGMN, K01369) [EC 3.4.22.34]: human LGMN
  cathepsin K (CTSK, K01371) [EC 3.4.22.38]: human CTSK
  cathepsin F (CTSF, K01373) [EC 3.4.22.41]: human CTSF
  cathepsin O (CTSO, K01374) [EC 3.4.22.42]: human CTSO
  cathepsin V (CTSL2, CTSV, K01375) [EC 3.4.22.43]: human CTSV
  cathepsin D (CTSD, K01379) [EC 3.4.23.5]: human CTSD
  cathepsin E (CTSE, K01382) [EC 3.4.23.34]: human CTSE
  N4-(beta-N-acetylglucosaminyl)-L-asparaginase (AGA, aspG, K01444) [EC 3.5.1.26]: human AGA
  N-sulfoglucosamine sulfohydrolase (SGSH, K01565) [EC 3.10.1.1]: human SGSH
  V-type H+-transporting ATPase subunit H (ATPeV1H, K02144): human ATP6V1H; budding yeast VMA13
  V-type H+-transporting ATPase subunit A (ATPeV1A, ATP6A, K02145) [EC 7.1.2.2]: human ATP6V1A; budding yeast VMA1
  V-type H+-transporting ATPase subunit d (ATPeV0D, ATP6D, K02146): human ATP6V0D2, ATP6V0D1; budding yeast VMA6
  V-type H+-transporting ATPase subunit B (ATPeV1B, ATP6B, K02147): human ATP6V1B1, ATP6V1B2; budding yeast VMA2
  V-type H+-transporting ATPase subunit C (ATPeV1C, ATP6C, K02148): human ATP6V1C2, ATP6V1C1; budding yeast VMA5
  V-type H+-transporting ATPase subunit D (ATPeV1D, ATP6M, K02149): human ATP6V1D; budding yeast VMA8
  V-type H+-transporting ATPase subunit E (ATPeV1E, ATP6E, K02150): human ATP6V1E1, ATP6V1E2; budding yeast VMA4
  V-type H+-transporting ATPase subunit F (ATPeV1F, ATP6S14, K02151): human ATP6V1FP2, ATP6V1F; budding yeast VMA7
  V-type H+-transporting ATPase subunit G (ATPeV1G, ATP6G, K02152): human ATP6V1G3, ATP6V1G2, ATP6V1G1; budding yeast VMA10
  V-type H+-transporting ATPase subunit e (ATPeV0E, ATP6H, K02153): human ATP6V0E2, ATP6V0E1; budding yeast VMA9
  V-type H+-transporting ATPase subunit a (ATPeV0A, ATP6N, K02154): human TCIRG1, ATP6V0A2, ATP6V0A4, ATP6V0A1; budding yeast STV1, VPH1
  V-type H+-transporting ATPase 16kDa proteolipid subunit (ATPeV0C, ATP6L, K02155): human ATP6V0C; budding yeast VMA3, VMA11
  V-type H+-transporting ATPase 21kDa proteolipid subunit (ATPeV0B, ATP6F, K03661): human ATP6V0B; budding yeast VMA16
  V-type H+-transporting ATPase S1 subunit (ATPeVS1, ATP6S1, K03662): human ATP6AP1
  ragulator complex protein LAMTOR3 (LAMTOR3, MP1, K04370): human LAMTOR3
  clathrin light chain A (CLTA, LCA, K04644): human CLTA
  clathrin light chain B (CLTB, LCB, K04645): human CLTB
  clathrin heavy chain (CLTC, K04646): human CLTC, CLTCL1; budding yeast CHC1
  mucolipin 1 (MCOLN1, TRPML1, K04992): human MCOLN1
  mucolipin 2 (MCOLN2, TRPML2, K04993): human MCOLN2
  mucolipin 3 (MCOLN3, TRPML3, K04994): human MCOLN3
  chloride channel 7 (CLCN7, K05016): human CLCN7
  toll-like receptor 3 (TLR3, CD283, K05401): human TLR3
  toll-like receptor 7 (TLR7, K05404): human TLR7
  ATP-binding cassette, subfamily A (ABC1), member 2 (ABCA2, K05642): human ABCA2
  ATP-binding cassette, subfamily A (ABC1), member 5 (ABCA5, K05648): human ABCA5
  ATP-binding cassette, subfamily B (MDR/TAP), member 9 (ABCB9, TAPL, K05656): human ABCB9
  lysophospholipase III (LYPLA3, K06129) [EC 3.1.1.5]: human PLA2G15
  CD63 antigen (CD63, MLA1, K06497): human CD63
  CD68 antigen (CD68, LAMP4, K06501): human CD68
  lysosomal-associated membrane protein 1/2 (LAMP1_2, CD107, K06528): human LAMP1, LAMP2
  CD164 antigen (CD164, MGC24, K06546): human CD164
  lysosomal-associated membrane protein 3 (LAMP3, CD208, K06562): human LAMP3
  insulin-like growth factor 2 receptor (IGF2R, CD222, K06564): human IGF2R
  serine/threonine-protein kinase mTOR (MTOR, FRAP, K07203) [EC 2.7.11.1]: human MTOR; budding yeast TOR1, TOR2
  regulatory associated protein of mTOR (RAPTOR, K07204): human RPTOR; budding yeast KOG1
  Ras-related protein Rab-7A (RAB7A, YPT7, K07897) [EC 3.6.5.2]: human RAB7A; budding yeast YPT7
  ADP-ribosylation factor-like protein 8 (ARL8, K07955): human ARL8A, ARL8B
  MFS transporter, SP family, solute carrier family 2 (facilitated glucose transporter), member 6 (SLC2A6, GLUT6, K08144): human SLC2A6
  UDP-N-acetylglucosamine-lysosomal-enzyme (GNPTAB, K08239) [EC 2.7.8.17]: human GNPTAB
  target of rapamycin complex subunit LST8 (MLST8, GBL, K08266): human MLST8; budding yeast LST8
  biogenesis of lysosome-related organelles complex 1 subunit 4 (BLOC1S4, CNO, K08366): human BLOC1S4
  syntaxin 17 (STX17, K08491): human STX17
  synaptosomal-associated protein 29 (SNAP29, K08509): human SNAP47, SNAP29
  vesicle-associated membrane protein 8 (VAMP8, K08512): human VAMP8
  vesicle-associated membrane protein 7 (VAMP7, K08515): human VAMP7
  napsin-A (NAPSA, K08565) [EC 3.4.23.-]: human NAPSA
  cathepsin X (CTSZ, K08568) [EC 3.4.18.1]: human CTSZ
  cathepsin W (CTSW, K08569) [EC 3.4.22.-]: human CTSW
  transcription factor E3 (TFE3, K09105): human TFE3
  microphthalmia-associated transcription factor (MITF, K09455): human MITF
  cathepsin P (CTSP, K09599) [EC 3.4.22.-]
  cathepsin M (CTSM, K09600) [EC 3.4.22.-]
  N-acetylglucosamine-1-phosphate transferase, gamma subunit (GNPTG, GNPTAG, K10087): human GNPTG
  cation-dependent mannose-6-phosphate receptor (M6PR, K10089): human M6PR; budding yeast MRL1
  toll-like receptor 9 (TLR9, CD289, K10161): human TLR9
  toll-like receptor 8 (TLR8, CD288, K10170): human TLR8
  heparan-alpha-glucosaminide N-acetyltransferase (HGSNAT, K10532) [EC 2.3.1.78]: human HGSNAT
  telomere length regulation protein (TELO2, TEL2, K11137): human TELO2; budding yeast TEL2
  AP-2 complex subunit alpha (AP2A, K11824): human AP2A1, AP2A2; budding yeast APL3
  AP-2 complex subunit beta-1 (AP2B1, K11825): human AP2B1; budding yeast APL1
  AP-2 complex subunit mu-1 (AP2M1, K11826): human AP2M1; budding yeast APM4
  AP-2 complex subunit sigma-1 (AP2S1, K11827): human AP2S1; budding yeast APS2
  MFS transporter, ACS family, solute carrier family 17 (sodium-dependent inorganic phosphate cotransporter), member 5 (SLC17A5, K12301): human SLC17A5
  ectonucleoside triphosphate diphosphohydrolase 4 (ENTPD4, LALP70, K12305) [EC 3.6.1.6]: human ENTPD4
  MFS transporter, DHA1 family, ceroid-lipofuscinosis neuronal protein 7 (MSFD8, CLN7, K12307): human MFSD8
  beta-galactosidase (GLB1, ELNR1, K12309) [EC 3.2.1.23]: human GLB1
  di-N-acetylchitobiase (CTBS, K12310) [EC 3.2.1.-]: human CTBS
  lysosomal alpha-mannosidase (MAN2B1, LAMAN, K12311) [EC 3.2.1.24]: human MAN2B1
  lysosomal alpha-glucosidase (GAA, K12316) [EC 3.2.1.20]: human GAA
  natural resistance-associated macrophage protein 1 (SLC11A1, NRAMP1, K12347): human SLC11A2, SLC11A1
  acid ceramidase (ASAH1, K12348) [EC 3.5.1.23]: human ASAH1
  sphingomyelin phosphodiesterase (SMPD1, ASM, K12350) [EC 3.1.4.12]: human SMPD1
  ceroid-lipofuscinosis neuronal protein 6 (CLN6, K12359): human CLN6
  ceroid-lipofuscinosis neuronal protein 8 (CLN8, K12360): human CLN8
  hexosaminidase (HEXA_B, K12373) [EC 3.2.1.52]: human HEXA, HEXB
  arylsulfatase G (ARSG, K12381) [EC 3.1.6.-]: human ARSG
  saposin (PSAP, SGP1, K12382): human PSAP, PSAPL1
  ganglioside GM2 activator (GM2A, K12383): human GM2A
  lysosome membrane protein 2 (SCARB2, LIMP2, K12384): human SCARB2
  Niemann-Pick C1 protein (NPC1, K12385): human NPC1; budding yeast NCR1
  cystinosin (CTNS, K12386): human CTNS; budding yeast ERS1
  lysosomal-associated transmembrane protein (LAPTM, K12387): human LAPTM4B, LAPTM5, LAPTM4A
  sortilin (SORT1, K12388): human SORT1
  battenin (BTS, CLN3, K12389): human CLN3; budding yeast YHC3
  ceroid-lipofuscinosis neuronal protein 5 (CLN5, K12390): human CLN5
  AP-1 complex subunit gamma-1 (AP1G1, K12391): human AP1G1, AP1G2; budding yeast APL4
  AP-1 complex subunit beta-1 (AP1B1, K12392): human AP1B1; budding yeast APL2
  AP-1 complex subunit mu (AP1M, K12393): human AP1M2, AP1M1; budding yeast APM1
  AP-1 complex subunit sigma 1/2 (AP1S1_2, K12394): human AP1S1, AP1S2; budding yeast APS1
  AP-1 complex subunit sigma-3 (AP1S3, K12395): human AP1S3
  AP-3 complex subunit delta (AP3D, K12396): human AP3D1; budding yeast APL5
  AP-3 complex subunit beta (AP3B, K12397): human AP3B2, AP3B1; budding yeast APL6
  AP-3 complex subunit mu (AP3M, K12398): human AP3M2, AP3M1; budding yeast APM3
  AP-3 complex subunit sigma (AP3S, K12399): human AP3S2, AP3S1; budding yeast APS3
  AP-4 complex subunit epsilon-1 (AP4E1, K12400): human AP4E1
  AP-4 complex subunit beta-1 (AP4B1, K12401): human AP4B1
  AP-4 complex subunit mu-1 (AP4M1, K12402): human AP4M1
  AP-4 complex subunit sigma-1 (AP4S1, K12403): human AP4S1
  ADP-ribosylation factor-binding protein GGA (GGA, K12404): human GGA2, GGA3, GGA1; budding yeast GGA1, GGA2
  cathepsin A (carboxypeptidase C) (CTSA, CPY, K13289) [EC 3.4.16.5]: human CTSA; budding yeast ATG42, PRC1
  Niemann-Pick C2 protein (NPC2, K13443): human NPC2
  formylglycine-generating enzyme (SUMF1, FGE, K13444) [EC 1.8.3.7]: human SUMF1
  two pore calcium channel protein 2 (TPCN2, K14077): human TPCN2
  solute carrier family 36 (proton-coupled amino acid transporter) (SLC36A, PAT, K14209): human SLC36A4, SLC36A2, SLC36A1, SLC36A3; budding yeast AVT3, AVT4
  tartrate-resistant acid phosphatase type 5 (ACP5, K14379) [EC 3.1.3.2]: human ACP5
  lysosomal acid phosphatase (ACP2, K14410) [EC 3.1.3.2]: human ACP2, ACP3, ACP4
  solute carrier family 15 (peptide/histidine transporter), member 3/4 (SLC15A3_4, PHT, K14638): human SLC15A4, SLC15A3
  solute carrier family 38 (sodium-coupled neutral amino acid transporter), member 9 (SLC38A9, K14995): human SLC38A9
  solute carrier family 29 (equilibrative nucleoside transporter), member 1/2/3 (SLC29A1_2_3, ENT1_2_3, K15014): human SLC29A1, SLC29A2, SLC29A3; budding yeast FUN26
  transcription factor EB (TFEB, K15590): human TFEB
  proline-rich AKT1 substrate 1 (AKT1S1, PRAS40, K16184): human AKT1S1
  Ras-related GTP-binding protein A/B (RRAGA_B, K16185): human RRAGB, RRAGA; budding yeast GTR1
  Ras-related GTP-binding protein C/D (RRAGC_D, K16186): human RRAGD, RRAGC; budding yeast GTR2
  ragulator complex protein LAMTOR5 (LAMTOR5, HBXIP, K16344): human LAMTOR5
  biogenesis of lysosome-related organelles complex 1 subunit 2 (BLOC1S2, K16750): human BLOC1S2
  two pore calcium channel protein 1 (TPCN1, K16896): human TPCN1
  vacuolar protein sorting-associated protein 26A/B (VPS26A_B, PEP8, K18466): human VPS26B, VPS26A; budding yeast PEP8
  vacuolar protein sorting-associated protein 29 (VPS29, K18467): human VPS29; budding yeast VPS29
  vacuolar protein sorting-associated protein 35 (VPS35, K18468): human VPS35; budding yeast VPS35
  AP-5 complex subunit beta-1 (AP5B1, K19022): human AP5B1
  AP-5 complex subunit mu-1 (AP5M1, MUDENG, K19023): human AP5M1
  AP-5 complex subunit sigma-1 (AP5S1, K19024): human AP5S1
  AP-5 complex subunit zeta-1 (AP5Z1, SPG48, K19025): human AP5Z1
  spatacsin (SPG11, K19026): human SPG11
  zinc finger FYVE domain-containing protein 26 (ZFYVE26, K19027): human ZFYVE26
  lipopolysaccharide-induced tumor necrosis factor-alpha factor (LITAF, K19363): human LITAF
  vacuolar protein sorting-associated protein 13A/C (VPS13A_C, K19525): human VPS13A, VPS13C; budding yeast VPS13
  SNARE-associated protein Snapin (SNAPIN, BLOC1S7, K20002): human SNAPIN
  oxysterol-binding protein-related protein 1/2 (OSBPL1_2, ORP1_2, K20174): human OSBPL1A, OSBPL2
  vacuolar protein sorting-associated protein 11 (VPS11, PEP5, K20179): human VPS11; budding yeast PEP5
  vacuolar protein sorting-associated protein 16 (VPS16, K20180): human VPS16; budding yeast VPS16
  vacuolar protein sorting-associated protein 18 (VPS18, PEP3, K20181): human VPS18; budding yeast PEP3
  vacuolar protein sorting-associated protein 33A (VPS33A, K20182): human VPS33A; budding yeast VPS33
  Vam6/Vps39-like protein vacuolar protein sorting-associated protein 39 (VPS39, VAM6, K20183): human VPS39; budding yeast VAM6
  vacuolar protein sorting-associated protein 41 (VPS41, K20184): human VPS41; budding yeast VPS41
  biogenesis of lysosome-related organelles complex 1 subunit 1 (BLOC1S1, K20185): human BLOC1S1
  biogenesis of lysosome-related organelles complex 1 subunit 3 (BLOC1S3, K20186): human BLOC1S3
  biogenesis of lysosome-related organelles complex 1 subunit 5 (BLOC1S5, K20187): human BLOC1S5
  biogenesis of lysosome-related organelles complex 1 subunit 6 (BLOC1S6, K20188): human BLOC1S6
  dysbindin (DTNBP1, BLOC1S8, K20189): human DTNBP1
  ragulator complex protein LAMTOR1 (LAMTOR1, K20397): human LAMTOR1
  ragulator complex protein LAMTOR2 (LAMTOR2, K20398): human LAMTOR2
  ragulator complex protein LAMTOR4 (LAMTOR4, K20399): human LAMTOR4
  DEP domain-containing mTOR-interacting protein (DEPTOR, K20402): human DEPTOR
  TELO2-interacting protein 1 (TTI1, K20403): human TTI1; budding yeast TTI1
  oxysterol-binding protein 1 (OSBP, K20456): human OSBP; budding yeast SWH1, OSH2
  oxysterol-binding protein-related protein 3/6/7 (OSBPL3_6_7, ORP3_6_7, K20463): human OSBPL6, OSBPL7, OSBPL3; budding yeast OSH3
  oxysterol-binding protein-related protein 5 (OSBPL5, ORP5, K20464): human OSBPL5
  KxDL motif-containing protein 1 (KXD1, BORCS4, K20818): human KXD1
  BLOC-1 related complex subunit 5 (BORCS5, LOH12CR1, K20819): human BORCS5
  BLOC-1 related complex subunit 6 (BORCS6, K20820): human BORCS6
  BLOC-1 related complex subunit 7 (BORCS7, K20821): human BORCS7
  BLOC-1 related complex subunit 8 (MEF2BNB, BORCS8, K20822): human BORCS8
  natural resistance-associated macrophage protein 2 (SLC11A2, DMT1, K21398): human SLC11A2
  phosphatidylinositol 3,5-bisphosphate 5-phosphatase (FIG4, K22913) [EC 3.1.3.-]: human FIG4; budding yeast FIG4
  pleckstrin homology domain-containing family M member 1 (PLEKHM1, K23282): human PLEKHM1
  osteopetrosis-associated transmembrane protein 1 (chloride channel 7 beta subunit) (OSTM1, K23863): human OSTM1
  rabconnectin-3a (DMXL, DMX, K24155): human DMXL1, DMXL2; budding yeast RAV1
  protein rogdi (ROGDI, K24628): human ROGDI
  rabconnectin-3b (WDR7, K24738): human WDR7
  TMEM175 potassium channel family protein (TMEM175, K24915): human TMEM175
  nuclear receptor coactivator 7 (NCOA7, K25442): human NCOA7
  lysosomal enzyme trafficking factor (LYSET, TMEM251, K26747): human LYSET
  MTOR-associated protein MEAK7 (MEAK7, TLDC1, K27947): human MEAK7
  lysosomal cholesterol signaling protein (GPR155, LYCHOS, K28455): human GPR155
  lysosome-associated membrane glycoprotein 5 (LAMP5, K28774): human LAMP5

## Compounds
  ATP (C00002)
  ADP (C00008)

The pathway described above: Lysosome
KEGG reference pathway map04142
Class: Cellular Processes > Transport and catabolism

Lysosomes are membrane-delimited organelles in animal cells serving as the cell's main digestive compartment to which all sorts of macromolecules are delivered for degradation. They contain more than 40 hydrolases in an acidic environment (pH of about 5). After synthesis in the ER, lysosomal enzymes are decorated with mannose-6-phosphate residues, which are recognized by mannose-6-phosphate receptors in the trans-Golgi network. They are packaged into clathrin-coated vesicles and are transported to late endosomes. Substances for digestion are acquired by the lysosomes via a series of processes including endocytosis, phagocytosis, and autophagy.

## Network elements (human)
  Lysosomal enzyme (LE) trafficking from ER-to-Golgi and retrieval of CLN8 (N02013)
  Lysosomal enzyme (LE) transport from the TGN to endosome (N02015)
  Retrieval of the lysosomal sorting receptors from the endosome (N02016)
  Retrieval of the lysosomal sorting receptor (CIMPR) from the endosome (N02017)
  LAMP1 transport from the endosome to the lysosome (N02018)
  GCase transport from the ER to the lysosome (N02020)
  Autophagosome-lysosome fusion (N02021)
  Autophagosome-lysosome fusion (SNARE) (N02022)
  Recruitment of V-ATPase to lysosome (N02024)
  Lysosomal acidification (N02025)
  Transfer of cholesterol from NPC2 to NPC1 (N02026)
  Export of Cholesterol from Lysosome (N02027)
  Import of Cholesterol to Lysosome (N02028)
  Export of Ca2+ from Lysosome (N02029)
  Export of Cl- from Lysosome (N02030)
  Export of Fe2+ from Lysosome (N02031)
  Export of nucleoside from Lysosome (N02032)
  Export of sialic acid from Lysosome (N02033)
  Export of cystine from Lysosome (N02034)
  PI(3,5)P2 regulation by the PIKfyve complex (N02035)
  Prosaposin (PSAP) cleavage into saposins (N02036)
  Cathepsin A activation of beta-galactosidase and neuraminidase (N02038)
  Saposin C stimulation of GBA (N02039)
  Saposin A stimulation of GALC (N02040)
  Saposin B stimulation of ARSA (N02041)
  Lysosomal glycogen degradation (N02042)
  SUMF1 activation of sulfatase (N02043)
  N-glycan degradation (N02044)
  PPT1 depalmitoylation of the V0A1 and facilitation V-ATPase assembly (N02045)

## Related pathways
  Other glycan degradation (map00511)
  Glycosaminoglycan degradation (map00531)
  SNARE interactions in vesicular transport (map04130)
  Autophagy - animal (map04140)
  Endocytosis (map04144)
  Phagocytosis (map04145)
  mTOR signaling pathway (map04150)
  Toll-like receptor signaling pathway (map04620)

## Cross-references
  GO: 0005764

## References
  Eskelinen EL et al. At the acidic edge: emerging functions for lysosomal membrane proteins. Trends Cell Biol 13:137-45 (2003) doi:10.1016/S0962-8924(03)00005-9
  Neufeld EF. Lysosomal storage diseases. Annu Rev Biochem 60:257-80 (1991) PMID:1883197
  von Figura K and Hasilik A. Lysosomal enzymes and their receptors. Annu Rev Biochem 55:167-93 (1986) PMID:2943218
  Janvier K and Bonifacino JS. Role of the endocytic machinery in the sorting of lysosome-associated membrane proteins. Mol Biol Cell 16:4231-42 (2005) doi:10.1091/mbc.E05-03-0213
  Vergarajauregui S and Puertollano R. Mucolipidosis type IV: the importance of functional lysosomes for efficient autophagy. Autophagy 4:832-4 (2008) doi:10.4161/auto.6567
  Jaskolka MC et al. RAVE and Rabconnectin-3 Complexes as Signal Dependent Regulators of Organelle Acidification. Front Cell Dev Biol 9:698190 (2021) doi:10.3389/fcell.2021.698190
  Majdoul S and Compton AA. Lessons in self-defence: inhibition of virus entry by intrinsic immunity. Nat Rev Immunol 22:339-352 (2022) doi:10.1038/s41577-021-00626-8
  Saftig P and Klumperman J. Lysosome biogenesis and lysosomal membrane proteins: trafficking meets function. Nat Rev Mol Cell Biol 10:623-35 (2009) doi:10.1038/nrm2745
  Savini M et al. Lysosomes: Signaling Hubs for Metabolic Sensing and Longevity. Trends Cell Biol 29:876-887 (2019) doi:10.1016/j.tcb.2019.08.008
  Meyer-Schwesinger C. Lysosome function in glomerular health and disease. Cell Tissue Res 385:371-392 (2021) doi:10.1007/s00441-020-03375-7
  Allemailem KS et al. Novel Approaches of Dysregulating Lysosome Functions in Cancer Cells by Specific Drugs and Its Nanoformulations: A Smart Approach of Modern Therapeutics. Int J Nanomedicine 16:5065-5098 (2021) doi:10.2147/IJN.S321343
  Zhang W et al. GCAF(TMEM251) regulates lysosome biogenesis by activating the mannose-6-phosphate pathway. Nat Commun 13:5351 (2022) doi:10.1038/s41467-022-33025-1
  Liu Q et al. The host mannose-6-phosphate pathway and viral infection. Front Cell Infect Microbiol 14:1349221 (2024) doi:10.3389/fcimb.2024.1349221
  He Y et al. Targeting lysosomal quality control as a therapeutic strategy against aging and diseases. Med Res Rev 44:2472-2509 (2024) doi:10.1002/med.22047
  Radulovic M et al. Lysosomal membrane homeostasis and its importance in physiology and disease. Nat Rev Mol Cell Biol 27:71-87 (2026) doi:10.1038/s41580-025-00873-w
  Watson ET et al. Mechanistic insights into cargo sorting and export from the Golgi apparatus. Nat Rev Mol Cell Biol 26:940-956 (2025) doi:10.1038/s41580-025-00907-3
  PubMed ids linked to this entry: 12628346, 15987739, 18635948, 1883197, 19672277, 2943218, 31611045, 36096887, 38357444, 38711187, 40759742, 41214333, 33433692, 34249946, 34345172, 34646033
